Tetrahydrofolate biosynthesis in Vibrio cholerae serotype O1 (strain ATCC 39315 / El Tor Inaba N16961)

Class: Cofactor biosynthesis

Sub-pathway: 4-aminobenzoate from chorismate
Step 2 of 2: Aminodeoxychorismate lyase, gene pabC (VC_2018), UniProt Q9KQI0, EC 4.1.3.38
  4-amino-4-deoxychorismate = 4-aminobenzoate + pyruvate + H(+) [RHEA:16201]
  Cofactors: pyridoxal 5'-phosphate
